Target: ZNF878
Organism: Homo sapiens
Identifier: C9JN71
Protein name: Zinc finger protein 878

Regulation collected from pathway and interaction resources:
1. Transcription factors without a cited paper, each regulates transcription of ZNF878: STAT1 [KEGG, PAZAR, DoRothEA confidence A]

Intercellular roles and location: intracellular